C1z-C8y:O2x-*:C1x+C8y+O1a-C8x+C8x+O1a; C1z-C8y:O2x-*:C1x+C8y+O1a-C8x+C8y+O1a; C8y-C5x:*-*:C8y+C8y+O1a-C2y+C8y+O5x; C8y-C5x:C8y+*-*+O5x:C8y+C8y-C2y+C8y; C8y-C8x:C8y-*:C1z+C8y-C8y+C8y; O2x-O1a:C1z-*:C1y-C1y; O2x-O1a:C1z-*:C1y-C1y
KEGG reaction class RC02134 (atom-type changes at the reaction centre, the different atoms and the matched atoms)

[Substrate-product pairs]
* Xanthoaphin / Protoaphin aglucone

[Reactions]
* Protoaphin aglucone <=> Xanthoaphin + H2O (R03742)
